Drug: Vidupiprant (USAN/INN)
KEGG drug D09990

## Properties
- Formula: C28H27Cl2FN2O6S
- Exact mass: 608.0951
- Mol weight: 609.49

## Efficacy
- Antiasthmatic, Prostaglandin D2 receptor antagonist

## Targets
- PTGDR

## Pathways of the targets
- Neuroactive ligand-receptor interaction (hsa04080)

## Classification
- Target-based classification of drugs > G Protein-coupled receptors > Rhodopsin family > Prostaglandin > PTGDR

## Comment
- Treatment of asthma

## Cross-references
- CAS: 1169483-24-2
- PubChem: 135626711
- LigandBox: D09990
